Iron, Heme Synthesis and Erythropoietic Porphyrias: A Complex Interplay
Iron, Heme Synthesis and Erythropoietic Porphyrias: A Complex Interplay. Antoine Poli, et al. Metabolites. 2021 Dec;11(12):798. PMC8705723, F1

Heme biosynthesis pathway. Enzymes are indicated in blue. Erythropoietic porphyrias are indicated in red boxes in front of the corresponding enzyme dysfunction. CEP: congenital erythropoietic porphyria; EPP: erythropoietic protoporphyria; XLPP: X-linked protoporphyria.
